RHEA:50488: N-terminal methionine N(alpha)-acetyltransferase NatB

Enzyme classification: EC 2.3.1.254, N-terminal methionine N(alpha)-acetyltransferase NatB
Equation: N-terminal L-methionyl-L-glutamyl-[protein] + acetyl-CoA = N-terminal N(alpha)-acetyl-L-methionyl-L-glutamyl-[protein] + CoA + H(+)
Participants:
- N-terminal L-methionyl-L-glutamyl-[protein]: GENERIC:12696; reactive part N-terminal L-methionyl-L-glutamate residue (CHEBI:133359)
- acetyl-CoA [acetyl-CoA(4−)]: CHEBI:57288; formula C23H34N7O17P3S, charge -4; SMILES CC(=O)SCCNC(=O)CCNC(=O)[C@H](O)C(C)(C)COP(=O)([O-])OP(=O)([O-])OC[C@H]1O[C@@H](n2cnc3c(N)ncnc32)[C@H](O)[C@@H]1OP(=O)([O-])[O-]
- N-terminal N(alpha)-acetyl-L-methionyl-L-glutamyl-[protein]: GENERIC:12697; reactive part N-terminal N(alpha)-acetyl-L-methionyl-L-glutamate residue (CHEBI:133360)
- CoA [coenzyme A(4−)]: CHEBI:57287; formula C21H32N7O16P3S, charge -4; SMILES CC(C)(COP(=O)([O-])OP(=O)([O-])OC[C@H]1O[C@@H](n2cnc3c(N)ncnc32)[C@H](O)[C@@H]1OP(=O)([O-])[O-])[C@@H](O)C(=O)NCCC(=O)NCCS
- H(+) [hydron]: CHEBI:15378; formula H, charge 1; SMILES [H+]
Reaction SMILES (left to right): *C(=O)[C@H](CCC(=O)[O-])NC(=O)[C@@H]([NH3+])CCSC.CC(=O)SCCNC(=O)CCNC(=O)[C@H](O)C(C)(C)COP(=O)([O-])OP(=O)([O-])OC[C@H]1O[C@@H](N2C=NC3=C2N=CN=C3N)[C@H](O)[C@@H]1OP(=O)([O-])[O-]>>*C(=O)[C@H](CCC(=O)[O-])NC(=O)[C@H](CCSC)NC(C)=O.CC(C)(COP(=O)([O-])OP(=O)([O-])OC[C@H]1O[C@@H](N2C=NC3=C2N=CN=C3N)[C@H](O)[C@@H]1OP(=O)([O-])[O-])[C@@H](O)C(=O)NCCC(=O)NCCS.[H+]
Status: approved, chemically balanced.
Gene Ontology function: GO:0120518 protein N-terminal-methionine acetyltransferase activity
Cross-references: MetaCyc RXN-17853
Specific form of: N-terminal L-methionyl-[protein] + acetyl-CoA = N-terminal N(alpha)-acetyl-L-methionyl-[protein] + CoA + H(+) (RHEA:75239)

Enzymes curated in Swiss-Prot (12 proteins, 12 organisms):
- Arabidopsis thaliana (Mouse-ear cress): NAA20, N-terminal acetyltransferase B complex catalytic subunit NAA20 (Q8LGI8; experimental; PMID:25966763)
- Homo sapiens (Human): NAA20, N-alpha-acetyltransferase 20 (P61599; experimental; PMID:18570629, PMID:34230638)
- Saccharolobus solfataricus (strain ATCC 35092 / DSM 1617 / JCM 11322 / P2) (Sulfolobus solfataricus): ard1, N-alpha-acetyltransferase (Q980R9; experimental; PMID:17511810)
- Saccharomyces cerevisiae (strain ATCC 204508 / S288c) (Baker's yeast): NAT3, N-terminal acetyltransferase B complex catalytic subunit NAT3 (Q06504; experimental; PMID:10545125)
- Danio rerio (Zebrafish) (Brachydanio rerio): naa20, N-alpha-acetyltransferase 20 (Q58ED9; by similarity)
- Macaca fascicularis (Crab-eating macaque) (Cynomolgus monkey): NAA20, N-alpha-acetyltransferase 20 (Q2PFM2; by similarity)
- Mus musculus (Mouse): Naa20, N-alpha-acetyltransferase 20 (P61600; by similarity)
- Schizosaccharomyces pombe (strain 972 / ATCC 24843) (Fission yeast): naa20, N-terminal acetyltransferase B complex catalytic subunit naa20 (O74457; by similarity)
- Sulfolobus acidocaldarius (strain ATCC 33909 / DSM 639 / JCM 8929 / NBRC 15157 / NCIMB 11770): Saci_0459, N-alpha-acetyltransferase (Q4JBG0; by similarity)
- Sulfurisphaera tokodaii (strain DSM 16993 / JCM 10545 / NBRC 100140 / 7) (Sulfolobus tokodaii): STK_02580, N-alpha-acetyltransferase (Q976C3; by similarity)
- Xenopus laevis (African clawed frog): naa20, N-alpha-acetyltransferase 20 (Q7ZXR3; by similarity)
- Xenopus tropicalis (Western clawed frog) (Silurana tropicalis): naa20, N-alpha-acetyltransferase 20 (Q6P632; by similarity)

Literature: PMID:25163837, PMID:18570629, PMID:25966763, PMID:10545125, PMID:24244708
